Curated chemical-gene interactions, Comparative Toxicogenomics Database
Organism: Chlorocebus aethiops

Effects on cell and tissue processes:
- Vitamin E inhibits the reaction [the compound results in increased apoptotic DNA fragmentation], in Kidney, Vero Cells (PMID 14580790)
- the compound results in increased apoptotic DNA fragmentation, in Kidney, Vero Cells (PMID 14580790)
- Vitamin E inhibits the reaction [the compound results in increased apoptotic process], in Kidney, Vero Cells (PMID 14580790)
- the compound results in increased apoptotic process, in Kidney, Vero Cells (PMID 14580790)
- the compound results in decreased cell cycle, in Kidney, Vero Cells (PMID 14580790)

Compound: Zearalenone (MeSH D015025)
